Candidate Homo sapiens genes, from OCR of the figure and alias matching: CCL2, CCR2, SMAD3, RHOA
Candidate Mus musculus genes, from OCR of the figure and alias matching: Ccl2, Ccr2, Smad3, Rhoa

Caption: Proposed model for how CCL2 signaling through CCR2 signaling regulates survival and motility of breast cancer cells. CCL2 binds to CCR2 to stimulate Smad3 and p42/44MAPK pathways. In one pathway, CCL2 induces MEK signaling through p42/44MAPK independently of Smad3 to promote cell survival. In addition, CCL2 activates Smad3, which cooperates with the MEK-p42/44MAPK pathway to regulate cell motility and survival through RhoA-dependent mechanisms.
Paper: CCL2/CCR2 Chemokine Signaling Coordinates Survival and Motility of Breast Cancer Cells through Smad3 Protein- and p42/44 Mitogen-activated Protein Kinase (MAPK)-dependent Mechanisms. Wei Bin Fang, et al. J Biol Chem. 2012 Oct 19;287(43):36593-36608. PMC3476325, F9
Pathway figure: Proposed model for how CCL2 signaling through CCR2 signaling regulates survival and motility of breast cancer cells
